Organism: Mus musculus
Source: MouseCyc (gene list; steps from MetaCyc)

Reaction steps:
1. L-homoserine + ATP => H+ + O-phospho-L-homoserine + ADP (EC 2.7.1.39)
2. O-phospho-L-homoserine + H2O => phosphate + L-threonine (EC 4.2.3.1)

Genes (1): Thnsl1

This is the pathway threonine biosynthesis from homoserine

Identifier: HOMOSER-THRESYN-PWY
Pathway class: L-threonine Biosynthesis
Part of: superpathway of L-isoleucine biosynthesis I; superpathway of L-lysine, L-threonine and L-methionine biosynthesis II; superpathway of L-threonine biosynthesis
Linked pathways: L-threonine -> L-isoleucine biosynthesis I (from threonine); L-homoserine -> L-homoserine biosynthesis
Expected taxonomic range: Archaea; Fungi; Bacteria; Viridiplantae
